Pathway figure: Activation of MAPK and TGF‐B‐SMAD signaling pathways in macrophages
Paper: Signaling pathways in macrophages: molecular mechanisms and therapeutic targets. Ming Li, et al. MedComm (2020). 2023 Oct;4(5):e349. PMC10495745, F4
Text mining of the figure suggests these Homo sapiens genes: SMAD2, SMAD3, EGF, EGFR, GRB2, SMAD7, SMURF2, TAB1, RHOA, SMAD4, ATF2

Caption: Activation of MAPK and TGF‐β‐SMAD signaling pathways in macrophages. MAPK signaling pathway can be activated by molecules such as TGF‐β and EGF. The MAPK signal cascade consists of three kinds of protein kinases (MAP3K, MAP2K, and MAPK), which transmit upstream signals to downstream response molecules through sequential phosphorylation. Raf and MEKKs belong to MAP3K; MEKs belong to MAP2K; JNK, ERKs and p38 belong to MAPK. AP‐1, a heterodimer composed of c‐Fos and c‐Jun. TGF‐β activates SMAD4 via SMAD2/3 to regulate the expression of M2 polarization‐related genes. Abbreviations: EGF, epidermal growth factor; SHC, Src homolog and collagen homolog; GRB2, growth factor receptor‐bound protein 2; SOS, son of sevenless; MAP3K, mitogen‐activated protein kinase kinase kinase; MEK, mitogen‐activated extracellular signal‐regulated kinase, MAP2K, mitogen‐activated protein kinase kinase; JNK, c‐Jun kinase; ERK, extracellular signal‐regulated kinase; MAPK, mitogen‐activated protein kinase; ATF2, activating transcription factor 2; TGF‐β, transforming growth factor‐β; TβR, TGF‐β receptor; SMAD, Sma‐ and Mad‐related protein; SARA, the SMAD anchor for receptor activation; Smurf2, SMAD‐specific E3 ubiquitin protein ligase 2; RhoA, Ras homolog family member A. (Created with BioRender.com).
